Decoding the secrets of longevity: unraveling nutraceutical and miRNA-Mediated aging pathways and therapeutic strategies
Decoding the secrets of longevity: unraveling nutraceutical and miRNA-Mediated aging pathways and therapeutic strategies. Rania M. Salama, et al. Front Aging. 2024;5:1373741. PMC11007187, F4

Molecular mechanisms underlying miRNA-mediated regulation of aging processes. This figure illustrates the molecular basis of miRNA-mediated control over aging, with a focus on nutrition-sensing pathways and aging-related signaling networks. Across various species, miRNAs play a crucial role in regulating lifespan and key aging mechanisms. Lifespan and age-related processes are governed by AMPK, Sirtuins, and the Insulin/IGF-1 signaling pathways. The interconnection between cell metabolism, stress response, and longevity is established through nutrient-sensing mechanisms such as mTOR and the IGF1/PI3K/AKT pathway. Diet affects miRNA modulation, highlighting the complex link between nutrition, molecular aging pathways, and lifespan regulation. A comprehensive understanding of the complex interplay between miRNAs and nutrient-sensing pathways can shed light on the causes of aging and identify potential drug targets. AGE, advanced glycation end products; Akt, protein kinase B; AMP, adenosine monophosphate; AMPKs, AMP-activated protein kinases; BDNF, brain-derived neurotrophic factor; ER, estrogen receptor; FOXO, Forkhead box protein O; HSP, heat shock protein; IGF-1, insulin-like growth factor-1; IGFR, insulin-like growth factor receptor; IRS, insulin receptor substrate; mTOR, mammalian target of rapamycin; mTORC, mTOR complex; NF-κB, nuclear factor kappa beta; PDK1, 3-phosphoinositide-dependent kinase 1; PGC1α, peroxisome proliferator-activated receptor gamma coactivator 1-alpha; PI3K, phosphoinositide-3-kinase; PIP2, phosphatidylinositol (4,5)-bisphosphate; PIP3, phosphatidylinositol (3,4,5)-trisphosphate; PRAS40, proline-rich Akt substrate of 40 kDa; PTEN, Phosphatase and Tensin Homolog; ROS, reactive oxygen species; SIRT1, Sirtuin 1; SOD, superoxide dismutase; TGF-β, Transforming growth factor β; TLR4, Toll-like receptor 4; TMAO, trimethylamine N-oxide; TrkB, Tropomyosin receptor kinase B; TSC, Tuberous sclerosis protein.

Candidate Homo sapiens genes, from OCR of the figure and alias matching: BDNF, PTEN, GRB2, SIRT1, MTOR, TSC2, TSC1, RHEB
